slc7a14a (ZFIN:ZDB-GENE-070912-112)
Organism: Danio rerio
Type: Gene Ontology causal activity model

Annotated activities:
- slc7a14a acts causally upstream of or within eye development [PMID 24670872]